RHEA:25864: N(1)-acetylspermidine + O2 + H2O = 4-acetamidobutanal + propane-1,3-diamine + H2O2

Participants:
- N(1)-acetylspermidine [N1-acetylspermidinium(2+)]: CHEBI:58324; formula C9H23N3O, charge 2; SMILES CC(=O)NCCC[NH2+]CCCC[NH3+]
- O2 [dioxygen]: CHEBI:15379; formula O2, charge 0; SMILES O=O
- H2O [water]: CHEBI:15377; formula H2O, charge 0; SMILES O
- 4-acetamidobutanal: CHEBI:7386; formula C6H11NO2, charge 0; SMILES CC(=O)NCCCC=O
- propane-1,3-diamine [trimethylenediaminium]: CHEBI:57484; formula C3H12N2, charge 2; SMILES [NH3+]CCC[NH3+]
- H2O2 [hydrogen peroxide]: CHEBI:16240; formula H2O2, charge 0; SMILES OO
Reaction SMILES (left to right): CC(=O)NCCC[NH2+]CCCC[NH3+].O=O.[H]O[H]>>[H]C(=O)CCCNC(C)=O.[NH3+]CCC[NH3+].[H]OO[H]
Status: approved, chemically balanced.
